PIN1 (peptidylprolyl cis/trans isomerase, NIMA-interacting 1)
Signalling relations curated in SPIKE. Organism: Homo sapiens.

Upstream: PTPN12 activates (+) PIN1 by physical interaction [Zheng 2011, PMID 21876001]
Upstream: ATM regulates (effect not stated) PIN1 by phosphorylation [Matsuoka 2007, PMID 17525332]
Upstream: DAPK1 inhibits (-) PIN1 by phosphorylation. phosphorylation of Ser71 [Lee 2011, PMID 21497122]
Downstream: PIN1 activates (+) BRAF [Ritt 2010, PMID 19933846]
Downstream: PIN1 activates (+) PTPN12 [Zheng 2011, PMID 21876001]
Downstream: PIN1 activates (+) FBXO5 by physical interaction [Verschuren 2007, PMID 17875940]
Downstream: PIN1 activates (+) BCL6 [Phan 2007, PMID 17828269]
Downstream: PIN1 activates (+) TP53 [Mantovani 2007, PMID 17906639]
Downstream: PIN1 activates (+) MAPT. mechanism: PhosphoSer/Thr-Pro directed prolyl isomerization leads to Tau dephosphorylation by PP2A and enhanced MT binding and assembly [Zhou 2000, PMID 11090625] [Lu 1999, PMID 10391244]
Downstream: PIN1 activates (+) NANOG by physical interaction [Moretto-Zita 2010, PMID 20622153]
Interacts with: VHL (Y2H) [PMID 17145710, 17353931]; MYT1 (IP) [PMID 16713569]; GPAA1 (IP) [PMID 16169070, 16713569]; MAPT (IP) [PMID 16713569]; ZMIZ2 (Y2H) [PMID 16189514]; PTOV1 (IP) [PMID 16713569]; MDFI (IP) [PMID 16189514, 16713569]; KIF20B (IP) [PMID 16713569]; BCL2 (IP) [PMID 16713569, 17828269]; DAB2 (IP) [PMID 16713569]; RAI1 (IP) [PMID 16189514, 16713569]; PLK1 (IP) [PMID 16713569]; MTFR1 (Y2H) [PMID 16169070, 17145710]; HLA-C (Y2H) [PMID 17145710]; POLR2A (IP) [PMID 16713569]; TSC22D4 (IP) [PMID 16189514, 16713569]; CCNB1 (IP) [PMID 16713569]; LEPR (IP) [PMID 16169070, 16713569]; CSNK2A1 (IP) [PMID 11940573, 12396231, 16713569]; EPB41 (Y2H) [PMID 17145710]; PRKAB1 (Y2H) [PMID 17145710]; RAB4A (IP) [PMID 16713569]; ZCCHC10 (IP) [PMID 16169070, 16713569]; RBBP8 (IP) [PMID 16189514, 16713569]; PTPN1 (IP) [PMID 16713569]
Interacts with: JUN (IP) [PMID 16713569]; DDX24 (IP) [PMID 16169070, 16713569]; UBQLN4 (IP) [PMID 16713569]; FOXO4 [PMID 18794148]; IRX4 (IP) [PMID 16713569]; CDK1 (IP) [PMID 16713569]; EIF1B (Y2H) [PMID 17145710]; SUPT5H (IP) [PMID 16713569]; KLHL20 (IP) [PMID 16169070, 16713569]; PBX1 (IP) [PMID 16713569]; FTSJ1 (Y2H) [PMID 17145710]; PKMYT1 (IP) [PMID 16713569]; GGA2 (IP) [PMID 16189514, 16713569]; PAK2 (Y2H) [PMID 17145710]; IRX6 (IP) [PMID 16713569]; NEK6 (Y2H) [PMID 17145710]; CHPF (Y2H) [PMID 16169070]; NFATC2 (IP) [PMID 16713569]; CDC27 (IP) [PMID 16713569]; CSNK2A2 (IP) [PMID 16713569]; SOCS3 (IP) [PMID 16169070, 16713569]; NONO (IP) [PMID 16713569]; GTF2B (IP) [PMID 16713569]; TP53 (IP) [PMID 12397361, 16713569]; TOP2A (IP) [PMID 11940573, 16713569, 19377505]
Interacts with: TP73 (IP) [PMID 16713569]; TRAF2 (IP) [PMID 16189514, 16713569]; TRAF6 (Y2H) [PMID 17145710]; RBPMS (IP) [PMID 16189514, 16713569]; CDC25C (IP) [PMID 16713569]; CTNNB1 (IP) [PMID 16713569]; CCNE1 (Y2H) [PMID 17145710]; CSNK2B (IP) [PMID 16713569]; HNRNPC (IP) [PMID 16189514, 16713569]